Polypeptide chain elongation in Trichodesmium erythraeum (strain IMS101)

Class: Protein biosynthesis

Member: Elongation factor P, gene efp (Tery_1313), UniProt Q116D6
  Location: Cytoplasm
  Function: Involved in peptide bond synthesis. Stimulates efficient translation and peptide-bond synthesis on native or reconstituted 70S ribosomes in vitro. Probably functions indirectly by altering the affinity of the ribosome for aminoacyl-tRNA, thus increasing their reactivity as acceptors for peptidyl transferase.
  Evidence for the pathway: by sequence model
